MNXR129993: sphingosine N-acyltransferase

Reaction: octadecanoyl-CoA (MNXM1104352) + D-Sphinganine (MNXM167583) = N-octadecanoylsphing-4-enine (MNXM1369605) + CoA (MNXM727276)
Not balanced or not checked.
Compounds:
- octadecanoyl-CoA (MNXM1104352; chebi:57394), C39H66N7O17P3S, charge -4, SMILES CCCCCCCCCCCCCCCCCC(=O)SCCNC(=O)CCNC(=O)[C@H](O)C(C)(C)COP(=O)([O-])OP(=O)([O-])OC[C@H]1O[C@@H](N2C=NC3=C2N=CN=C3N)[C@H](O)[C@@H]1OP(=O)([O-])[O-]
- D-Sphinganine (MNXM167583; sabiorkM:25587)
- N-octadecanoylsphing-4-enine (MNXM1369605; chebi:72961), C36H71NO3, charge 0, SMILES CCCCCCCCCCCCC/C=C/[C@@H](O)[C@H](CO)NC(=O)CCCCCCCCCCCCCCCCC
- CoA (MNXM727276; chebi:57287), C21H32N7O16P3S, charge -4, SMILES CC(C)(COP(=O)([O-])OP(=O)([O-])OC[C@H]1O[C@@H](N2C=NC3=C2N=CN=C3N)[C@H](O)[C@@H]1OP(=O)([O-])[O-])[C@@H](O)C(=O)NCCC(=O)NCCS
EC numbers: 2.3.1.24 (sphingosine N-acyltransferase)

The same reaction in each source database:
- SABIO-RK 10736: Stearoyl-CoA + D-Sphinganine = Coenzyme A + N-Stearoyl-D-sphinganine
